Histidine Biosynthesis (SMP0002335, PW002418)

Organism: Saccharomyces cerevisiae
Category: Metabolite Pathway / Metabolic

Summary
The biosynthesis of histidine begins with the transformation of D-ribose 5-phosphate through an ATP-driven pyrophosphokinase resulting in the release of AMP, hydrogen ion, and phosphoribosyl pyrophosphate. The resulting compound then reacts with an ATP phosphoribosyltransferase resulting in the release of pyrophosphate and 1-(5-phosphoribosyl)-ATP. The latter compound then reacts with a histidine biosynthesis bifunctional protein resulting in the release of hydrogen ion, a pyrophosphate and phosphoribosyl-AMP. The resulting compound is then dehydrated through a histidine biosynthesis trifunctional protein resulting in the release of a phosphoribosylformiminoAICAR-phosphate. This compound then reacts with a 1-(5-phosphoribosyl)-5-[(5-phosphoribosylamino)methylideneamino] imidazole-4-carboxamide isomerase resulting in the release of a phosphoribulosylformimino-AICAR-P. This resulting compound then reacts with an L-glutamine through a imidazole glycerol phosphate synthase hisHF resulting in the release of glutamic acid, AICAR, hydrogen ion, and D-erythro-imidazoles glycerol phosphate. The latter compound reacts with a imidazoleglycerol-phosphate dehydratase results in the release of a water molecule and imidazole acetol-phosphate. The resulting compound reacts with L-glutamic acid through a histidinol-phosphate aminotransferase resulting in the release of oxoglutaric acid L-histidinol phosphate. Histidinol phosphate reacts with a water molecule through a histidinol-phosphatase resulting in the release of a phosphate and a histidinol. The resulting compound reacts with an NAD driven histidine biosynthesis trifunctional protein resulting in the release of histidinol. Histidinol reacts with water through a histidine biosynthesis trifunctional protein resulting in the release of L-histidine.

Steps
1. D-Ribose 5-phosphate + Adenosine triphosphate => Hydrogen Ion + Adenosine monophosphate + Phosphoribosyl pyrophosphate; enzyme: ribose-phosphate pyrophosphokinase (PRS5, PRS1, PRS2, PRS3, PRS4); EC 2.7.6.1
2. Hydrogen Ion + Phosphoribosyl pyrophosphate + Adenosine triphosphate => 1-(5-phosphoribosyl)-ATP + Pyrophosphate; enzyme: ATP phosphoribosyltransferase (HIS1)
3. Water + 1-(5-phosphoribosyl)-ATP => Hydrogen Ion + Phosphoribosyl-AMP + Pyrophosphate; enzyme: histidine biosynthesis trifunctional protein (HIS4)
4. Phosphoribosyl-AMP => Water + PhosphoribosylformiminoAICAR-phosphate; enzyme: histidine biosynthesis trifunctional protein (HIS4)
5. PhosphoribosylformiminoAICAR-phosphate => Phosphoribulosylformimino-AICAR-P; enzyme: 1-(5-phosphoribosyl)-5-[(5-phosphoribosylamino)methylideneamino] imidazole-4-carboxamide isomerase (HIS6); EC 5.3.1.16
6. Phosphoribulosylformimino-AICAR-P + L-Glutamine => L-Glutamic acid + AICAR + D-Erythro-imidazole-glycerol-phosphate + Hydrogen Ion; enzyme: Imidazole glycerol phosphate synthase hisHF (HIS7); EC 2.4.2.-,4.1.3.-
7. D-Erythro-imidazole-glycerol-phosphate => Water + Imidazole acetol-phosphate; enzyme: Imidazoleglycerol-phosphate dehydratase (HIS3); EC 4.2.1.19
8. L-Glutamic acid + Imidazole acetol-phosphate => Oxoglutaric acid + L-histidinol phosphate; enzyme: histidinol-phosphate aminotransferase (HIS5); EC 2.6.1.9
9. Water + L-histidinol phosphate => L-Histidinol + Phosphate; enzyme: Histidinol-phosphatase (HIS2); EC 3.1.3.15
10. NAD + L-Histidinol => NADH + Hydrogen Ion + Histidinal; enzyme: histidine biosynthesis trifunctional protein (HIS4)
11. Water + NAD + Histidinal => NADH + Hydrogen Ion + L-Histidine; enzyme: histidine biosynthesis trifunctional protein (HIS4)

Proteins
Ribose-phosphate pyrophosphokinase 1 (PRS1, P32895); Ribose-phosphate pyrophosphokinase 3 (PRS3, P38689); Ribose-phosphate pyrophosphokinase 2 (PRS2, P38620); Ribose-phosphate pyrophosphokinase 5 (PRS5, Q12265); Ribose-phosphate pyrophosphokinase 4 (PRS4, P38063); histidine biosynthesis trifunctional protein (HIS4, P00815); ATP phosphoribosyltransferase (HIS1, P00498); Histidinol-phosphatase (HIS2, P38635); histidinol-phosphate aminotransferase (HIS5, P07172); 1-(5-phosphoribosyl)-5-[(5-phosphoribosylamino)methylideneamino] imidazole-4-carboxamide isomerase (HIS6, P40545); Imidazoleglycerol-phosphate dehydratase (HIS3, P06633); Imidazole glycerol phosphate synthase hisHF (HIS7, P33734)

Metabolites
1-(5-phosphoribosyl)-ATP; AICAR; Adenosine monophosphate; Adenosine triphosphate; D-Erythro-imidazole-glycerol-phosphate; D-Ribose 5-phosphate; Histidinal; Hydrogen Ion; Imidazole acetol-phosphate; L-Glutamic acid; L-Glutamine; L-Histidine; L-Histidinol; L-histidinol phosphate; NAD; NADH; Oxoglutaric acid; Phosphate; Phosphoribosyl pyrophosphate; Phosphoribosyl-AMP; PhosphoribosylformiminoAICAR-phosphate; Phosphoribulosylformimino-AICAR-P; Pyrophosphate; Water

References
PMID 18223080, PMID 14993698, PMID 16547652, PMID 8007970, PMID 7992503, PMID 8154185, PMID 15280369, PMID 9169868, PMID 8091229, PMID 24374639, PMID 7813418, PMID 9829955, PMID 8789261